CDP-N-dimethylethanolamine (cpd26599) in ModelSEED biochemistry

formula C13H23N4O11P2, charge -1, mass 474.0; SMILES C[NH+](C)CCOP(=O)([O-])OP(=O)([O-])OC[C@H]1O[C@@H](n2ccc(N)nc2=O)[C@H](O)[C@@H]1O; InChIKey FOYCPAILIPEVBT-HJQYOEGKSA-M

Synonyms: 5'-O-[({[2-(dimethylammonio)ethoxy]phosphinato}oxy)phosphinato]cytidine; CDP-N,N-dimethylethanolamine; CDP-PDME

MetaCyc CPD4FS-1; ChEBI 65117

Formed in:
- CTP + H+ + Phosphodimethylethanolamine <=> PPi + CDP-N-dimethylethanolamine (rxn26772, EC 2.7.7.-)
Consumed in:
- 1,2-Diacyl-sn-glycerol + CDP-N-dimethylethanolamine <=> CMP + H+ + CPD-160 (rxn26773, EC 2.7.8.-)
- 1,2-Diacyl-sn-glycerol + CDP-N-dimethylethanolamine <=> CMP + H+ + Phosphatidyl-N-dimethylethanolamine (rxn33282, EC 2.7.8.-)
- CDP-N-dimethylethanolamine + a 1,2-diacyl-sn-glycerol <=> CMP + H+ + 1,2-diacyl-sn-glycero-3-phospho-N,N-dimethylethanolamine (rxn50239)